A compound

Properties:
- Formula: C23H26N2O4
- Exact mass: 394.1893
- Mol weight: 394.46

Reactions:
- 11-Demethylbrucine <=> this compound (R13341)

Pathways:
- Indole alkaloid biosynthesis (map00901)
- Metabolic pathways (map01100)
- Biosynthesis of secondary metabolites (map01110)

Classification:
- Phytochemical compounds > Alkaloids > Alkaloids derived from tryptophan and anthranilic acid > Indole alkaloids
- Natural toxins > Phytotoxins > Alkaloids > Indole alkaloids
- Secondary metabolites in pathway maps [br08011.html] > Biosynthetic pathways and modules of secondary metabolites

This compound is Brucine.
KEGG compound C09084

Cross-references:
- CAS: 357-57-3
- PubChem: 11276
- ChEBI: 3193
- KNApSAcK: C00001695
- J-GLOBAL: J5.693F
